Increased, uterine weight
Key event 2413, AOP-Wiki

Level of organisation: Organ
Organ: uterus
Component: process increased uterus weight (MP:0004904), object body of uterus (UBERON:0009853), action increased
Upstream events: Plasma estradiol, increased
Taxa (evidence): mammals (high)
Life stages: Adult, reproductively mature (moderate), Juvenile (moderate)
Sex: Female (high)

Part of:
- Activation, estrogen receptor alpha leads to increased uterine weight via earlier proliferation of cells of the uterine lining (AOP 637, as adverse outcome)

How it works:
Increased uterine weight is physiological development associated with reproductive maturity of an individual, with organisms exposed to a stressor exhibiting increase in uterine weight at an abnormal age or to an unusual level (Goldman et al. 2008). Uterine weight increases due to proliferation of cells, particularly endometrial epithelial (lining) cells, causing an increase in uterine lining thickness (Nicklaus et al. 2007).

How it is measured or detected:
Uterine weight is measured directly after surgical removal, generally during necropsy.
Uterine weight can be estimated non-destructively by ultrasound or MRI scan (Harb and Adam 2005).

Taxonomic applicability:
Life Stage: Adult, reproductively mature and juveniles.
Sex: Applies to females.
Taxonomic: Primarily studied in laboratory rodents. Applicable to most mammals and marsupials that have uteri and shared reproductive physiology.

References:
Goldman JM, Laws SC, Balchak SK, Cooper RL, Kavlock RJ. 2008. Endocrine-Disrupting Chemicals: Prepubertal Exposures and Effects on Sexual Maturation and Thyroid Activity in the Female Rat. A Focus on the EDSTAC Recommendations. Critical Reviews in Toxicology 30(2):135-196.
Harb TS, Adam RA. 2005. Predicting uterine weight before hysterectomy: ultrasound measurements versus clinical assessment. American Journal of Obstetrics and Gynecology 193(6): 2122-2125.
Niklaus AL, Aubuchon M, Zapantis G, Li P, Qian H, Isaac B, Kim MY, Adel G, Pollard JW, Santoro NF. 2007. Assessment of the proliferative status of epithelial cell types in the endometrium of young and menopausal transition women. Human Reproduction 22(6): 1778-1788.
Organisation for Economic Co-operation and Development. 2025. Test No. 443: Extended One-Generation Reproductive Toxicity Study, OECD Guidelines for the Testing of Chemicals, Section 4, OECD Publishing, Paris. https:// https://www.oecd.org/en/publications/test-no-443-extended-one-generation-reproductive-toxicity-study_9789264185371-en.html (retrieved 11 Dec 2025)
U.S. Environmental Protection Agency (EPA), Office of Chemical Safety and Pollution Prevention. 2011a. OCSPP test guideline 890.1600: Uterotrophic assay (EPA 740-C-09-0010). https://www.epa.gov/sites/default/files/2015-07/documents/final_890.1600_uterotrophic_assay_sep_9.22.11.pdf (retrieved 11 December 2025)
US Environmental Protection Agency (EPA). 2011b. Endocrine disruptor screening program. Pubertal development and thyroid function in intact juvenile/ female rats assay. OCSPP Guideline 890.1450. Standard evaluation procedure. https://www.epa.gov/sites/default/files/2015-07/documents/final_890.1450_female_pubertal_assay_sep_8.24.11.pdf (retrieved 19 Jan 2026)
US Environmental Protection Agency (EPA). 1998. Health Effects Test Guidelines OPPTS 870.3800 Reproduction and Fertility Effects https://ntp.niehs.nih.gov/sites/default/files/iccvam/suppdocs/feddocs/epa/epa_870_3800.pdf (retrieved 19 Jan 2026)
NOTE: Italics indicate edits from John Frisch March 2026. A full list of updates can be found in the Change Log on the View History page.